The Pore-forming Corona Viral Orf8a (Sars8a) Family (TC 1.C.99)
============================================================

Transporter Classification Database family. Class 1: Channels/Pores; subclass 1.C: Pore-Forming Toxins (Proteins and Peptides). 8 transport systems.

1.C.99.1.1  Cation (K+, Na+)-selective pore-forming Orf8a (Sars8a) peptide of 39 aas and 1 N-terminal TMS (Hsu et al. 2015, Scott and Griffin 2015). Because of its pore forming capacity, this protein could also be assigned to TC subclass 1.A (Barrantes 2021).
Example: Orf8a of severe acute respiratory syndrome causing corona virus (SARS-CoV) (Q7TA23) [Virus]
Substrates: sodium(1+), potassium(1+), cation
Protein: Q7TA23 - Orf8a - SARS coronavirus HSR 1
PMIDs: 15109406
Pfam: PF12093

1.C.99.1.2  Pore-forming protein of 122 aas with 1 N-terminal TM
Example: Pore-former of Bat β-coronavirus [Viruses]
Substrates: molecule
Protein: Q0Q478 - Putative ORF8 - Bat CoV 273/2005

1.C.99.1.3  Non structural protein 8 of 121 aas and 1 N-terminal TM
Example: Protein 8 of Bat coronavirus 279/2005 (BtCoV) [Viruses]
Substrates: molecule
Protein: 8 (Q0Q469) - Non-structural protein 8 - Bat coronavirus 279/2005 (BtCoV) (BtCoV/279/2005)

1.C.99.1.4  ORF8 protein of 121 aas and 1 N-terminal TMS. Orf8 is a short 29-amino-acid single-passage transmembrane peptide that forms cation-selective channels when assembled in lipid bilayers (Barrantes 2021). A cell-based system combined with flow cytometry can be used to evaluate antibody responses against SARS-CoV-2 transmembrane proteins in patients with COVID-19 (Martin et al. 2022).
Example: ORF8 of severe acute respiratory syndrome coronavirus 2 (SARS-CoV-2)
Protein: YP_009724396.1 - ORF8 protein - Severe acute respiratory syndrome coronavirus 2

1.C.99.1.5  Uncharaacterized protein, Sars8b of 84 aas and 0 TMSs. This protein may be N-terminally truncated.
Example: Sars8b of Severe acute respiratory syndrome-related coronavirus (SARS)
Protein: NP_849177 - NP_849177.1 hypothetical protein sars8b - Severe acute respiratory syndrome-related coronavirus

1.C.99.2.1  Uncharacterized protein of 101 aas and 1 or 2 TMSs, with one TMS at the N-terminus, and possibly another at the C-terminus.
Example: UP of SARS coronavirus WH20
Protein: AAX16199.1 - putative uncharacterized protein 4 - SARS coronavirus WH20

1.C.99.2.2  Orf7a of 121 aas and 2 or 3 TMSs, one at the N-terminus, one at the C-terminus, and a peak of moderate hydrophobicity in the middle. N-terminal fragments of 29 aas, 39 aas and 43 aas can be found in the NCBI protein database (Acc# QIG55990, QIS30140, and QIZ64621, respectively). Bone marrow stromal antigen 2 (BST-2; tetherin) is an antiviral response protein that inhibits transport of viral particles after budding within infected cells. RNA viruses such as SARS-CoV-2 use various strategies to disable BST-2. ORF7a TMS interactions play a key role along with extracellular and juxtamembrane domains in modulating BST-2 function (Mann et al. 2023).
Example: Orf7a of severe acute respiratory syndrome coronavirus 2
Protein: YP_009724395.1 - ORF7a protein - Severe acute respiratory syndrome coronavirus 2 - 2 TMS

1.C.99.2.3  X4-like protein of 120 aas and 2 TMSs, N- and C-terminal.
Example: X4-like protein of Rhinolophus bat coronavirus HKU32
Protein: QCX35176.1 - X4-like protein - Rhinolophus bat coronavirus HKU32 - 2 TMS